TSKU (tsukushi small leucine rich proteoglycan homolog (Xenopus laevis))
Signalling relations curated in SPIKE. Organism: Homo sapiens.

- Upstream: ESR1 activates (+) TSKU by transcription regulation [Charpentier 2000, PMID 11085516]
- Interacts with: SKIL (Y2H) [PMID 15231748]